Enzyme: D-ribose pyranase
EC 5.4.99.62
Class: Isomerases > Intramolecular transferases > Transferring other groups
Systematic name: D-ribopyranose furanomutase
Also called: RbsD

Reaction
beta-D-ribopyranose = beta-D-ribofuranose

Reactions in KEGG
beta-D-Ribopyranose <=> beta-D-Ribofuranose (R08247)

Substrates
beta-D-ribopyranose

Products
beta-D-ribofuranose

Comment
The enzyme also catalyses the conversion between beta-allopyranose and beta-allofuranose.

Orthologs
D-ribose pyranase (rbsD, K06726): E. coli rbsD

History
EC 5.4.99.62 created 2014

References
Kim MS et al. Crystal structures of RbsD leading to the identification of cytoplasmic sugar-binding proteins with a novel folding architecture. J Biol Chem 278:28173-80 (2003) PMID:12738765
Ryu KS et al. NMR application probes a novel and ubiquitous family of enzymes that alter monosaccharide configuration. J Biol Chem 279:25544-8 (2004) PMID:15060078
